PDR3 regulon (part 1 of 6)
Saccharomyces cerevisiae S288c, YEASTRACT+

Systematic name: YBL005W
Product: drug-responsive transcription factor PDR3
Targets: 6304 genes: 60 with DNA binding evidence, 6301 with expression evidence, 57 with both
Sign: positive means that the factor raises the gene's expression

DNA footprinting (direct evidence; Hallstrom 2001, PMID 11323424). Strain S288c. Condition: in vitro. Genes bound (1):
IPT1

Chip-on-chip (direct evidence; Harbison 2004, PMID 15343339). Strain S288c. Condition: YPD medium; mid-log phase. Genes bound (20):
YDR415C, SYF1, TLG1, SDC1, SSZ1, SUI2, PSG1, VPS9, YML096W, UTP14, MRPL24, ROY1, DSL1, ATG3, LRO1, ATG34, SPP2, KIN4, LDB7, PDR3

lacZ - wt vs mutant promoter sequence (direct evidence; Teixeira 2010, PMID 20938527). Strain S288c. Condition: Mancozeb stress. Genes bound (1):
FLR1

CUT&RUN (direct evidence; PMID 37873734). Strain FY1679–28c . Condition: YPD medium. Genes bound (7):
SNQ2, PDR15, TPO1, RSB1, PDR5, YPL068C, PDR3

Fluorescence polarization binding curves against 18mer promoter regions (direct evidence; PMID 37873734). Condition: in vitro. Genes bound (9):
PDR15, YAP5, HXT9, CWP2, ICT1, RPS18B, PDR5, TEF1, FLR1

DNA footprinting (direct evidence; Katzmann 1994, PMID 8007969). Strain S288c. Condition: in vitro. Genes bound (1):
PDR5

ChIP-exo (direct evidence; Rossi 2021, PMID 33692541). Strain BY4741. Condition: YPD medium, 25.C. Genes bound (34):
TEF2, GAL3, SNQ2, IPT1, PDR15, RPS8B, PMA1, CAX4, TDH3, ENO2, CSS1, RGI2, VHR1, HSP150, TDH2, PDC1, RPL10, CCW12, TAL1, ILV5, PDR16, ELA1, ADH1, ATG40, PDR5,
PUT4, YPL068C, HTC1, TEF1, CDC19, RPS8A, LDB7, PDR3, YGR035W-A

lacZ - wt vs TF mutant (indirect evidence; Brôco 1999, PMID 10572257). Strain S288c. Condition: Minimal medium; mid-log phase. Genes positively regulated (1):
FLR1

Microarray analysis - wt vs TF mutant (indirect evidence; DeRisi 2000, PMID 10734226). Strain FY1679-28C/TDEC. Condition: Cells in exponential-phase in SC medium expressing Pdr1 and Pdr3 hyperactive alleles. Genes positively regulated (16):
SNQ2, PDR15, HXK1, SCW11, SLI1, YOR1, CIS1, PDR16, YGP1, FRE4, DSE4, COS10, GRE2, ATG40, PDR5, REV1

Microarray analysis - wt vs TF mutant (indirect evidence; DeRisi 2000, PMID 10734226). Strain FY1679-28C/TDEC. Condition: Cells in exponential-phase in SC medium expressing Pdr1 and Pdr3 hyperactive alleles. Genes negatively regulated (20):
ARO3, YEL073C, IRC7, ZRT1, CTT1, BIO2, DUR3, YLR460C, SOV1, FET4, MEP2, EFM6, BIO3, BSC5, ZPS1, ARG1, IZH2, EEB1, PDR12, TDA6

lacZ - wt vs TF mutant (indirect evidence; Hallstrom 2000, PMID 10980204). Strain S288c. Condition: Minimal medium; mid-log phase. Genes positively regulated (2):
PDR5, PDR3

Northern blot - wt vs TF mutant (indirect evidence; Tenreiro 2001, PMID 11162502). Strain S288c. Condition: benomyl stress. Genes positively regulated (1):
FLR1

lacZ - wt vs TF mutant (indirect evidence; Simonics 2000, PMID 11191208). Strain S288c. Condition: Yeast cells were grown at the indicated temperature on complex medium or on minimal medium containing 0,67% yeast nitrogen base without amino acids with 2% glucose or glycerol plus ethanol. Genes negatively regulated (2):
PDR5, PDR3

lacZ - wt vs TF mutant (indirect evidence; Hallstrom 2001, PMID 11323424). Strain S288c. Condition: cells grown to mid log phase in synthetic medium; double pdr1/3 mutant. Genes positively regulated (1):
PDR5

 (Zhang 2001, PMID 11602584). Strain S288c. Genes regulated, sign not stated (1):
PDR3

Proteomics - wt vs TF mutant (indirect evidence; Nawrocki 2001, PMID 11683503). Strain FY1679-28C. Condition: Cells grown in SC medium at 29.C up to an OD (600 nm) of 0.18. Genes negatively regulated (24):
TPS1, ARA1, YDL124W, TRR1, GLY1, TIM9, MXR1, HSP12, YFR006W, HXK1, PNC1, MSP1, UGP1, MHT1, TFS1, PGM2, ALD3, GOR1, GRE2, HSP10, HIS3, MET16, YBL036C, TDH1

2D electrophoresis (pdr1DELTA deletion mutant vs pdr1DELTApdr3DELTA double mutant) (indirect evidence; Nawrocki 2001, PMID 11683503). Strain FY1679-28C. Condition: Cells grown in SC medium at 29.C up to an OD (600 nm) of 0.18. Genes negatively regulated (13):
TPS1, ARA1, YDL124W, MXR1, HSP12, HXK1, PNC1, YJR096W, MHT1, GOR1, GRE2, HIS3, YPL088W

Proteomics - wt vs TF mutant (indirect evidence; Nawrocki 2001, PMID 11683503). Strain FY1679-28C. Condition: Cells grown in SC medium at 29.C up to an OD (600 nm) of 0.18. Genes positively regulated (10):
THR4, GUK1, HXK2, ARG4, TDH2, YJR096W, YNK1, PDR16, YNL108C, YPL088W

2D electrophoresis (pdr1DELTA deletion mutant vs pdr1DELTApdr3DELTA double mutant) (indirect evidence; Nawrocki 2001, PMID 11683503). Strain FY1679-28C. Condition: Cells grown in SC medium at 29.C up to an OD (600 nm) of 0.18. Genes positively regulated (5):
THR4, GUK1, YFR006W, YNK1, YNL108C

Northern blot - wt vs TF mutant (indirect evidence; Teixeira 2002, PMID 11906193). Strain S288c. Condition: response to herbicide-induced stress (2-methyl-4-chlorophenoxyacetic acid - MCPA). Genes positively regulated (2):
TPO1, PDR5

 (Owsianik 2002, PMID 11918814). Strain S288c. Genes regulated, sign not stated (1):
RPN4

Microarray analysis - wt vs TF mutant (indirect evidence; Devaux 2002, PMID 11943188). Strain FY1679-28C / SEY6210. Condition: Mitochondrial dysfunction; rho0 petites grown in YPD medium to exponential phase. Genes positively regulated (12):
SNQ2, PDR15, YGR035C, OSI1, ICT1, CIS1, RSB1, ATG40, PDR5, PDR10, BDH2, PDR3

Microarray analysis - wt vs TF mutant (indirect evidence; Devaux 2002, PMID 11943188). Strain FY1679-28C. Condition: Rho+ cells not expressing PDR3 or expressing PDR3-7 gain-of-function allele grown in YPD medium to exponential phase. Genes positively regulated (8):
SNQ2, PDR15, RSB1, ATG40, PDR5, PDR10, BDH2, PDR3

Microarray analysis - wt vs TF mutant (indirect evidence; Devaux 2002, PMID 11943188). Strain FY1679-28C. Condition: Mitochondrial dysfunction; rho0 petites grown in YPD medium to exponential phase. Genes negatively regulated (7):
FIT1, PET117, TAF1, ARN1, TIS11, FIT2, HSP26

Microarray analysis - wt vs TF mutant (indirect evidence; Devaux 2002, PMID 11943188). Strain FY1679-28C. Condition: Mitochondrial dysfunction; rho0 petites grown in YPD medium to exponential phase. Genes positively regulated (4):
CTT1, ACO1, CYB2, SCS7

Microarray analysis - wt vs TF mutant (indirect evidence; Devaux 2002, PMID 11943188). Strain SEY6210. Condition: Mitochondrial dysfunction; rho0 petites grown in YPD medium to exponential phase. Genes negatively regulated (2):
PFK26, MAM33

Microarray analysis - wt vs TF mutant (indirect evidence; Devaux 2002, PMID 11943188). Strain SEY6210. Condition: Mitochondrial dysfunction; rho0 petites grown in YPD medium to exponential phase. Genes positively regulated (1):
YGP1

 (Wehrschütz-Sigl 2004, PMID 15009193). Strain S288c. Genes regulated, sign not stated (2):
SNQ2, PDR5

Western blot - wt vs TF mutant (indirect evidence; Kolaczkowski 2004, PMID 15302821). Strain SEY6210. Condition: HA-tagged Lac1 protein. Genes positively regulated (2):
LAG1, LAC1

Northern blot - wt vs TF mutant (indirect evidence; Kolaczkowski 2004, PMID 15302821). Strain SEY6210. Condition: YPD. Genes positively regulated (1):
LAC1

lacZ - wt vs TF mutant (indirect evidence; Zhu 2004, PMID 15452273). Strain S288c. Condition: SD medium. Genes positively regulated (2):
MAG1, DDI1

lacZ - wt vs TF mutant (indirect evidence; Panwar 2006, PMID 16407254). Strain S288c. Condition: YPD medium; mid-log phase. Genes positively regulated (1):
RSB1

 (Alenquer 2006, PMID 17156010). Strain S288c. Genes regulated, sign not stated (1):
TPO1

Microarray analysis - wt vs TF mutant (indirect evidence; Schüller 2007, PMID 17881724). Strain S288c. Condition: 0.3 mM 2,4-dichlorophenol. Genes negatively regulated (16):
ARA1, HSP30, PRM7, SIR4, CUP1-1, GRE3, PRM5, RCN1, KAE1, NCW2, SMC6, ERO1, NCE103, NRM1, TMC1, MRX11

Northern blot - wt vs TF mutant (indirect evidence; Schüller 2007, PMID 17881724). Strain S288c. Condition: 10 mM benzyl alcohol. Genes positively regulated (1):
PDR5

Microarray analysis - wt vs TF mutant (indirect evidence; Banerjee 2008, PMID 17993571). Strain S288c. Condition: Progesterone stress. Genes negatively regulated (12):
DER1, YBR300C, HSP12, HXK1, YGR137W, AFB1, SYM1, TMA10, SNO1, PGM2, PHM7, RTS1

Microarray analysis - wt vs TF mutant (indirect evidence; Banerjee 2008, PMID 17993571). Strain S288c. Condition: Progesterone stress. Genes positively regulated (18):
YBR232C, PDR15, KAP123, GYP8, YGL199C, RAD54, NSR1, PXR1, CWC24, ERB1, RSB1, NOB1, PDR5, DCI1, THI72, YBL108W, URA7, PDR3

RT-PCR - wt vs TF mutant (indirect evidence; Teixeira 2008, PMID 18086556). Strain S288c. Condition: Exponential-phase cells cultivated in minimal medium supplemented with 2 mg/mL Mancozeb. Genes positively regulated (2):
YAP1, YRR1

lacZ - wt vs TF mutant (indirect evidence; Teixeira 2008, PMID 18086556). Strain S288c. Condition: Exponential-phase cells cultivated in minimal medium supplemented with 2 mg/mL Mancozeb. Genes positively regulated (1):
FLR1

Northern blot - wt vs TF mutant (indirect evidence; Kolaczkowska 2008, PMID 18307995). Strain S288c. Condition: SC medium; mid-log phase. Genes positively regulated (1):
SNQ2

lacZ - wt vs TF mutant (indirect evidence; Kolaczkowska 2008, PMID 18307995). Strain S288c. Condition: SC medium; mid-log phase. Genes positively regulated (4):
PDR1, YOR1, PDR5, PDR3

Microarray analysis - wt vs TF mutant (indirect evidence; Hazelwood 2010, PMID 19915041). Strain CEN.PK113-5D. Condition: 0.2 g.l-1 hop iso-ALFA-acids,. Genes positively regulated (8):
SNQ2, PDR15, RTA1, CIS1, PDR16, GRE2, PDR5, YPL088W

Microarray analysis - wt vs TF mutant (indirect evidence; Reimand 2010, PMID 20385592). Strain S288c. Condition: YPD medium; mid-log phase. Genes positively regulated (2):
YML116W-A, YGR161C-D

lacZ - wt vs TF mutant (indirect evidence; Wawrzycka 2010, PMID 20846144). Strain S288c. Condition: SGE medium +CdCl2. Genes positively regulated (1):
YCF1

lacZ - wt vs TF mutant (indirect evidence; Wawrzycka 2010, PMID 20846144). Strain S288c. Condition: SD medium +CdCl2. Genes positively regulated (1):
VMR1

RT-PCR - wt vs TF mutant (indirect evidence; Cabrito 2011, PMID 21831043). Strain S288c. Condition: 2,4-D treatment. Genes positively regulated (1):
PDR18

RT-PCR - wt vs TF mutant (indirect evidence; Galdieri 2012, PMID 22137896). Strain S288c. Condition: benomyl stress. Genes positively regulated (1):
FLR1

RT-PCR - wt vs TF mutant (indirect evidence; Nishida 2014, PMID 24378717). Strain S288c. Condition: 40% Isooctane. Genes positively regulated (1):
PDR5

RT-PCR - wt vs TF mutant (indirect evidence; Nishida-Aoki 2015, PMID 25487302). Strain S288c. Condition: grown in at 30 .C in SDC medium, after exposure of isooctane for 60 min. Genes positively regulated (1):
PDR5

RT-PCR - wt vs TF mutant (indirect evidence; Ling 2015, PMID 26719765). Strain S288c. Condition: 0.5 g/l galactose + 1% C10 alkane. Genes positively regulated (7):
SNQ2, PDR15, CTT1, YOR1, ICT1, GRE2, PDR5

RT-PCR - wt vs TF mutant (indirect evidence; Fujita 2017, PMID 27632201). Strain S288c. Condition: 2.5% ME broth + 32 microM dodecanol at 30.C for 4h. Genes positively regulated (1):
PDR5

RT-PCR - wt vs TF mutant (indirect evidence; Wang 2017, PMID 29034432). Strain BY4742. Condition: 30mM glycolaldehyde (GA) during 2h. Genes positively regulated (1):
OSI1

RT-PCR - wt vs TF mutant (indirect evidence; Wang 2017, PMID 29034432). Strain BY4742. Condition: 30 mM furfural (FF) during 2h. Genes positively regulated (1):
OSI1

RT-PCR - wt vs TF mutant (indirect evidence; Weidberg 2018, PMID 29650645). Strain W303. Condition: W303 PSD1 over Indirect; YPR medium; 30.C; addition of galactose to a final concentration of 1% for 4 hours (plasmid induction). Genes positively regulated (1):
CIS1

RT-PCR - wt vs TF mutant (indirect evidence; Weidberg 2018, PMID 29650645). Strain W303. Condition: W303 rho cells; YPD medium;30.C. Genes positively regulated (1):
CIS1

Luciferase - wt vs TF mutant (indirect evidence; Vanacloig-Pedros 2019, PMID 31296662). Strain BY4741. Condition: SD-His medium + 1 h with 50 uM citrinin. Genes positively regulated (1):
SNQ2

Luciferase - wt vs TF mutant (indirect evidence; Vanacloig-Pedros 2019, PMID 31296662). Strain BY4741. Condition: SD-His medium + 1 h with 50 uM citrinin. Genes negatively regulated (2):
PDR15, PDR5

GFP - wt vs TF double mutant (indirect evidence; Galkina 2020, PMID 32808242). Strain W303-1A. Condition: YPD medium + 20microM PCP (pentachlorophenol). Genes positively regulated (1):
PDR5

RT-PCR - wt vs TF double mutant (indirect evidence; Swagatika 2021, PMID 33770579). Strain FY1679-28C. Condition: SC medium + 1h 100microM Cantharidin. Genes positively regulated (1):
PDR5

Luciferase activity - wt vs TF mutant against 18mer promoter regions (indirect evidence; PMID 37873734). Strain FY1679–28c . Condition: YPD medium. Genes positively regulated (8):
PDR15, YAP5, CWP2, ICT1, RPS18B, PDR5, TEF1, FLR1

Northern blot - wt vs TF mutant (indirect evidence; Delahodde 1995, PMID 7623800). Strain S288c. Condition: treatment with cycloheximide in a Δpdr1 background; growth in minimal medium to log phase. Genes positively regulated (1):
PDR3

Western blot - wt vs TF overexpression (indirect evidence; Decottignies 1994, PMID 8175692). Strain S288c. Condition: YPD medium; mid-log phase. Genes positively regulated (1):
PDR5

lacZ - wt vs TF mutant (indirect evidence; Katzmann 1995, PMID 8524254). Strain S288c. Condition: cells grown to mid log phase in synthetic medium. Genes positively regulated (2):
YOR1, PDR5

lacZ - wt vs TF mutant (indirect evidence; Katzmann 1996, PMID 8798494). Strain S288c. Condition: YPD medium; mid-log phase. Genes positively regulated (1):
PDR5

 (Mahé 1996, PMID 8861209). Strain S288c. Genes regulated, sign not stated (1):
SNQ2

 (Nourani 1997, PMID 9271421). Strain S288c. Genes regulated, sign not stated (2):
HXT9, HXT11

 (Wolfger 1997, PMID 9428726). Strain S288c. Genes regulated, sign not stated (2):
PDR15, PDR10

Northern blot - wt vs TF mutant (indirect evidence; Cui 1998, PMID 9767597). Strain S288c. Condition: YPD medium; mid-log phase. Genes positively regulated (1):
SNQ2

Microarray analysis - wt vs TF mutant (indirect evidence; Onda 2004, PMID 15145054). Strain S288c. Condition: YPGal + Adenine. Genes positively regulated (66):
TVS1, SNQ2, FMP16, IPT1, HSP31, COM2, SPI1, PUG1, HSP12, ARI1, GPG1, YGL039W, YGR035C, CTT1, SNG1, MPC3, YOR1, IMA1, MAL12, YHI9, YHR138C, YHR140W, IMA3, PIG2, CKA1,
IMA4, IMA5, OSI1, SFK1, LAC1, YLL056C, TPO1, ICT1, AHP1, YLR152C, CIS1, MSC1, PGA3, CSM3, LAF1, PAI3, ICY1, GAD1, SCS7, PDR16, YGP1, ARE2, SOL1, IMA2, GRE2,
YOL150C, DDR2, PHO80, RSB1, ATG40, PDR5, CPA1, PDR10, YPL088W, NCE102, BDH2, RTG3, MOH1, RRT1, HSP26, IML2

Microarray analysis - wt vs TF mutant (indirect evidence; Schüller 2007, PMID 17881724). Strain S288c. Condition: 0.3 mM 2,4-dichlorophenol. Genes positively regulated (130):
SEO1, YAL065C, PBY1, SSE2, YCL042W, GLK1, GUD1, RTN2, UGX2, SCM3, YDL124W, DIA3, GPM2, RPN4, PST1, TGL2, TPS2, RAD55, YDR124W, SSY1, HSP42, HST4, IPK1, IAT4, PDR15,
GIN4, EMI2, RGI1, MET6, AAD6, AGX1, YPS5, STR3, ARI1, AMS1, GPG1, YGL039W, CTT1, ECL1, SLI1, SOL4, YOR1, ECM34, MUP3, AIM17, YHR022C, CUP1-2, RTC3, CRG1, SDP1,
XBP1, VHR1, MET28, GTT1, YPS6, YJL213W, YJL163C, FMP33, INO1, NNR2, MCR1, YKL091C, OSI1, UGP1, GPX1, YLL056C, ICT1, YPS1, YLR152C, TFS1, HMX1, CPR6, SYM1, MET17, TMA10,
CIS1, MSC1, TSL1, LAF1, PGM2, ALD3, GAD1, DSK2, TDA1, GOR1, YTP1, PDR16, NNR1, YGP1, ATO2, YNR014W, GRE2, MDH2, PHM7, PEP12, RSB1, GCY1, ATG40, DCS2, RCN2,
TPO4, RDL1, PDR10, ALD4, OXR1, YDC1, CTR1, GPH1, BDH2, OAF1, SPC72, YAL037W, MTW1, FUN19, SAW1, MDM10, DFP1, PET112, ATG8, PRX1, MOH1, ECM13, PDR3, GIP1, HSP26,
ECM8, IML2, BNA3, YHC3, IKS1

Microarray analysis - wt vs TF mutant (indirect evidence; Banerjee 2008, PMID 17993571). Strain S288c. Genes regulated, sign not stated (283):
PHO3, PHO5, TPS1, MAK5, ADH5, RTC2, SSE2, EHT1, SDS24, RIB5, KRR1, SPB1, PDI1, YCL042W, GLK1, SRO9, HIS4, CIT2, PWP2, TVS1, YCR102C, SSB1, YDL159W-A, KIN28, NOP1,
SNQ2, YDR015C, FAL1, NRG1, TRM82, HSP42, ATC1, AHA1, HSP78, BFR2, ASP1, UTP4, BCP1, UTP5, HPT1, RPL12B, RPS17B, UTP6, RPS18A, RMT2, IZH1, PUF6, EMI2, HSP31, DLD3,
PRB1, RPL12A, SNU13, GLC3, NUG1, PHM8, HOM3, GPP2, RGI1, ARG56, NSA2, FTR1, TMT1, TOS3, ROK1, ARI1, AMS1, HUL5, GPG1, PRP43, ARO5, NSA1, MF(ALPHA)2, PYC1, OLE1,
PNC1, RPL30, CGR1, STF2, GSC2, YGR035C, YGR079W, NOP7, CLD1, PPT1, BTN2, ENP2, RTS3, TIF4631, SNG1, ELP2, RPS0A, AZR1, YHB1, SDA1, SOL4, EFG1, YOR1, ECM29, AIM17,
PRS3, ARG4, YHI9, DOG1, CIC1, SSF1, PCL5, RTC3, RPF1, GAR1, GRE3, FUR1, YHR138C, YHR140W, IMP3, MPC2, DBP8, NMD3, RIX1, IMD2, RPL16A, RRT14, PRM5, HIS5, DPH1,
UTP25, EFM4, YVH1, RPL39, ATG36, YJR154W, URA1, CTK1, MYO3, APE1, TEF4, TMA19, SRP40, MMP1, YLL056C, CMS1, RLP24, NFG1, FCF2, BMT6, RFU1, BUD20, EMP70, ICT1, REA1,
YPS1, ZRT2, TIS11, GID11, DPH5, CBF5, TFS1, SAM1, NCW2, PWP1, NOP56, CPR6, UTP13, YEF3, RPS28B, DCS1, CIS1, UTP21, INA1, CAR2, FPR4, YLR460C, ERO1, MSC1, DAT1,
TSL1, UTP14, IMD4, PLB2, PLB1, HXT2, FMS1, YET2, ARG7, YMR090W, SNZ1, LAF1, ECM16, RRB1, PAH1, GOR1, RPA49, PDR16, SSB2, RIO2, SPS19, IPI3, YNL134C, NMA111, BCL1,
URK1, AGA1, NOG2, ENB1, YOL153C, GRE2, NOP8, TRM11, HRP1, ZEO1, IZH4, ATG34, BRX1, ARG1, DDR2, SIL1, TSR4, CMK2, UTP23, TIR2, TMC1, RKI1, RAS1, DCS2, NOC2,
TMA16, YTM1, RRP36, YOR289W, RRS1, YOR309C, NOP58, PDR10, RPA43, RPA190, ALD4, FIT2, YOR385W, SAM3, DIM1, ATG41, HSP82, NEW1, BMS1, NIP7, TYW1, OYE3, PEP4, NAN1, CAR1,
NOG1, YPL088W, PDR12, NOP4, RRP12, RPA135, TIF6, RPC40, MRD1, YPR127W, RRP15, NOC4, GPH1, TIF3, GDB1, RPC82, BDH2, ECM1, RBG1, MAK16, SSA1, EFB1, YAR075W, TOD6, FUI1,
YBL028C, UTP20, HMT1, HSP26, MIS1, DPB11, TAX4, APQ13

Microarray analysis - WT vs TF Deletion (indirect evidence; Salin 2008, PMID 18627600). Strain BY4742. Condition: Grown in YPD medium at 30 ºC to and A600 of 0.5. Transcription factor gene deletion. Genes positively regulated (1930):
PAU8, SEO1, FLO9, YBR089W, PHO3, PHO5, YBR103C-A, SND3, IML3, CMD1, CBP6, MRPL36, TFC1, YBR124W, PTC4, TPS1, VMA2, OPY1, YBR134W, CKS1, YBR138C, MRPS9, RTC2, AMN1, UBS1,
TYR1, NPL4, SEC66, UMP1, FZO1, YPC1, MBA1, NTC20, RPS9B, YBR190W, RPL21A, YBR191W-A, AIM4, MSI1, PGI1, DER1, MCM7, ERV15, AME1, HPC2, PYC2, YBR220C, PDB1, YBR225W, YBR226C,
OM14, PBP2, ARC40, ABD1, YBR242W, ENP1, HIS7, MRPS5, MTC4, RCF3, RIB5, YBR259W, RGD1, MIC12, YPT10, SDH8, SAF1, DUG2, SSH1, YBR284W, HAB1, APM3, PCA1, PHO89, MAL33,
MAL32, YBR300C, PAU24, YCL065W, KRR1, FYV5, MIC10, PRD1, KAR4, SPS22, POF1, PDI1, SRO9, LSB5, FRM2, YCL023C, CWH36, PGS1, YCL002C, YCL001W-B, YCR001W, CDC10, YCP4, YCR006C, SAT4,
RVS161, ADP1, RBP95, HSP30, YCR023C, PMP1, FEN2, RPS14A, SNT1, RBK1, BUD5, MATALPHA2, IMG1, BUD23, YCR049C, ARE1, THR4, YIH1, BUD31, PAT1, CDC50, HMRA2, YCR099C, YCR101C, YCR102C,
PAU3, AAD3, YDL247W-A, YDL241W, AIM6, MFG1, BRE4, SSB1, WHI4, RRI1, YDL211C, NHP2, YCX1, ACK1, ASF2, YDL196W, SNF3, NUS1, RPL35A, RBS1, VMA1, GLT1, NRP1, YDL158C, DMO2,
CMR1, CLB3, MSH5, NOP14, LDB17, CRD1, RGT2, ARF2, RPL35B, RDI1, CDC53, STF1, RPP1B, YDL124W, EXP1, HEM25, YDL118W, CYK3, IWR1, TMA17, KIN28, QRI7, PMT1, YDL094C, SRP14,
YDL085C-A, RPS16B, RPP1A, MRK1, BRE1, YDL071C, BDF2, SYO1, YDL062W, RAD59, STP4, SIT4, FAD1, MTF2, PRP11, SIR2, YDL038C, GPR1, ARP2, OSH2, NOP1, YDL012C, YDL011C, GRX6, YDL009C,
MED2, ATP16, YRB1, SOK1, YDR010C, SNQ2, RPL4B, YDR015C, DAD1, KCS1, SES1, KRS1, ENA5, ENA2, HEM12, YDR048C, DET1, TGL2, UBC5, LCB2, RRG1, DOS2, DOA4, PAA1, SNF11,
TPS2, PET100, TFB5, PDC2, AFR1, YDR094W, YDR095C, YDR102C, SPO71, APC4, TRM1, KIN1, YDR124W, YDR131C, MRX16, YDR133C, CCW22, SWI5, CTH1, GIR2, RPA14, SAC3, SEC1, TRM82, SEC7,
HSP42, SUP35, HMO1, RSM24, UBC1, CDC1, SND1, YDR187C, CCT6, RVB1, MSS116, CBS2, YDR199W, MSC2, EBS1, MSS4, CPP2, TCP1, AHA1, RAD9, YDR220C, GTB1, HTB1, HTA1, RTN1,
LYS4, PEX5, TRS23, YDR249C, AKR1, GLO2, RRP45, INM2, NSE3, HRQ1, SRP101, CPR5, HNT2, HIM1, SWA2, UTP4, GPI8, IRC3, RQC1, YDR340W, YDR341C, HXT7, HXT6, HXT3, MRP1,
YDR355C, CNL1, CDC40, MOR1, KEI1, VPS74, FRQ1, BCS1, SDH6, ARO10, COI1, EFT2, CIN10, SAC7, SXM1, NCB2, YDR401W, MRP20, SIZ1, RRP17, DYN2, RPN9, BNA7, TIF35, CYM1,
YDR431W, NPL3, YDR433W, GPI19, YDR442W, YDR444W, RPS18A, PPN1, YDR455C, NHX1, TOM1, MFA1, SPP41, YDR467C, TLG1, RPL27B, TRS31, JIP4, YDR476C, PHO8, CWC21, VPS52, VPS60, RIB3, IZH1,
MZM1, RSM28, VPS3, ITR1, RPL37B, YDR509W, YDR514C, URC2, AGE1, SNA2, YDR526C, RBA50, CAB1, HSP31, IRC4, YEL077C, DLD3, DSF1, HXT13, HPA3, SIT1, CAN1, NPR2, HAT2, AFG1,
GLY1, IES6, UTR4, RAD23, UTR5, HYP2, MTC7, MCM3, SPF1, BUD16, YEL028W, RIP1, GEA2, PXP1, PMP2, GTT3, MNN1, PMI40, FMP52, PAC2, SEC3, YER010C, BUD25, SPC25, RPN3,
SRB4, YAT2, YPT31, FIR1, GLN3, MEI4, ACA1, SPO73, SAP1, CAJ1, TPA1, RSM18, FCY2, HMF1, FCY22, RRT13, YER066C-A, MOT2, YOS1, AIM9, YER091C-A, PRS2, UBC6, RPS8B, RTT105,
BOI2, SPR6, SLX8, RPL23B, YER119C-A, YER121W, LCP5, VFA1, COM2, GLC7, YER135C, GDI1, EMP65, MAG1, DDI1, SCC4, PEA2, YER152C, PET122, BEM2, YER158C, CHD1, RAD24, ECM32, BMH1,
ISC10, PUG1, YFL067W, YFL066C, YFL064C, YFL063W, DDI3, AAD16, SEC53, LAM5, FET5, YFL032W, PAU5, YFL019C, GNA1, MDJ1, HSP12, YFL012W-A, WWM1, SEC4, NIC96, RPN11, UBP6, GSY1, AIP5,
ROG3, HIS2, CDC14, MET10, SMC2, RPL2A, YFR035C, CDC26, IRC5, OSW7, KEG1, IRC6, DUG1, RMD8, PRE4, HXK1, YFR057W, PAU11, ADH4, FZF1, ZIP2, BRR6, GUS1, CSE1, HAP2,
MTO1, SEC15, SAP4, SHE10, MTC3, EDC1, BOL2, MDM34, YGL218W, CLG1, YGL214W, NCS6, MIG2, SIP2, POX1, KEX1, YIP4, YGL188C, COX4, MND1, YGL182C, ATG1, YGL176C, XRN1, ROK1,
HUR1, YRB30, SUT1, YIP5, YGL159W, ARI1, AMS1, LYS5, YGL152C, NUT1, RRT6, FLC3, MRM2, RPL1B, SNT2, MET13, NAB2, GPG1, NSA1, YGL109W, NUP145, MAD1, LCL3, MPC1, HNM1,
HSF1, AFT1, YGL069C, MRH4, SDS23, YGL052W, DST1, HEM2, VIR1, HOP2, SCW11, STT3, GET1, MPO1, PMC1, ECT1, NMA2, MCY1, SNU71, YGR016W, UGA1, THG1, YGR025W, RPS25A, POP6,
RPL26B, YGR035C, YGR039W, KSS1, NQM1, UFD1, MUP1, SPR3, ERG25, ADE6, COX18, SPT4, GID10, ENV11, YGR073C, PRP38, MRPL25, PAC10, TWF1, GCD2, RPL11B, PDC6, NNF2, UTP22, PCP1,
SRB5, VOA1, YGR115C, SPT6, YGR117C, NUP57, PPT1, YGR126W, YGR127W, PHB1, PEX4, CAF130, PRE9, YGR137W, CBF2, VPS62, BTN2, THI4, NAT2, RSR1, CYS4, NSR1, RTS3, YGR176W, ATF2,
RNR4, TIM13, UBR1, TFG1, BUB1, TDH3, FYV8, PCT1, YCH1, TDA10, TRX2, SLI1, RTA1, GPI1, CCH1, AMA1, SMI1, BNS1, SPG1, YGR237C, YAP1802, MPC3, LSC2, MGA1, NOP19,
ENO1, BUD32, SAY1, MES1, FOL2, YGR272C, YGR273C, CWC22, PXR1, YOR1, BIO2, IMA1, MAL11, MAL12, COS6, YRF1-3, YHL050C, ARN2, ECM34, VMR1, GUT1, ECM29, RIM4, AIM17, DUR3,
YLF2, PRS3, YAP3, STE20, YHL005C, OSH7, QCR10, LEU5, NEM1, STP2, TDA3, DIA4, VPS29, SPO13, YSC83, DED81, YHR020W, RPS27B, ECM12, MYO1, MAS2, YHI9, BRL1, PUT2, BCD1,
DDE1, INM1, YHK8, CUP1-1, VMA22, RPP1, SSF1, HTD2, DYS1, QNS1, NMD2, KSP1, STE12, IPI1, NAM8, YNG2, HXT1, YHR095W, HXT5, TRA1, GEP4, TRR2, ERP5, COX23, MSH1,
ANS1, FUR1, ARP1, YHR131C, ECM14, SPL2, ARO9, YHR139C-A, YHR140W, CHS7, DCD1, YHR145C, IMP3, PEX28, RTT107, REC104, TDA11, PRP8, ENO2, FMO1, ROF1, OYE2, SVP26, GND1, PFS1,
KOG1, IKI1, GPI16, PTH1, CTF8, LNP1, SMN1, MNL1, SKN7, SET5, CRG1, YHR210C, YHR212C, YHR213W, YHR214W-A, PHO12, YHR217C, YHR219W, PAU14, VTH1, IMA3, YIL168W, POT1, COA1, UBP7,
GUT2, RRD1, RPL40A, ATG32, PAN6, SSL2, ASG1, STH1, HIS5, SDP1, HPM1, SEC24, YIL108W, SHQ1, YIL102C, XBP1, FMC1, RSM25, ICE2, AVT7, AIM19, SDS3, AIR1, SEC28, SPO22,
PCI8, MAM33, FIS1, EFM4, YRB2, YIL059C, VHR1, GPP1, MMF1, NEO1, AGE2, TED1, PRM2, CAP2, YIL032C, SSM4, YIL028W, RPB3, HIS6, RPL2B, MNT3, PDR11, YIL012W, NAS2, YIA6,
YIL001W, SGN1, DJP1, IST3, PRI1, YIR020W-A, MRS1, INA22, YVH1, DAL1, DAL7, DAL3, NRE1, YPS6, YIR043C, PAU1, VTH2, IMA4, HXT9, YJL218W, HXT8, YJL202C, UBP12, CDC6, YJL193W,
MNN5, ATG27, YJL175W, RFA3, ASG7, YJL169W, HAL5, TPK1, JJJ2, FMP33, HSP150, YJL156W-A, DAS1, RPA34, ROQ1, TIM17, RPB4, RPS21B, MRS3, YJL132W, YJL127W-A, SPT10, NIT2, ALB1, YJL120W,
YJL118W, ASF1, MDV1, CCT7, UTP10, YJL107C, PAM16, GSH1, PHS1, BBC1, MAD3, NOP9, COX16, AVT1, MPP10, POL31, MHO1, GPI14, BNA1, RBH2, GEF1, URB2, TAH11, RAD7, MNN14,
NTA1, YAE1, MIR1, YJR079W, YJR084W, STE18, YJR096W, YUH1, AIM25, VPS25, ADO1, LIH1, YMR1, PXP2, NNF1, YJR115W, ATP2, YJR124C, ENT3, EFM3, NMD5, XPT1, MET5, IML1, MGM101,
YJR146W, DAN1, AAD10, YJR157W, YKL225W, PAU16, DOA1, TRP3, UBA1, ADD66, TOR2, PTK1, PEX1, MIA40, MST1, PXA2, ASH1, LOT5, PRS1, STE3, EBP2, KKQ8, PIR3, SRP102, GPM1,
MRP8, CTK1, RMA1, RRN3, SSH4, KTI12, HAP4, YKL107W, YKL106C-A, AAT1, APE1, YPF1, MTC2, CWP1, YJU2, MBR1, YKL091C, CYT2, SRX1, MDH1, YKL083W, VMA5, SMY1, DHR2, PSG1,
AAN1, MUD2, STB6, OSI1, YNK1, YET1, MNR2, NUP120, YKL053W, SFK1, PRI2, NFU1, AIM26, YKL033W-A, IXR1, YKL030W, MAE1, URA6, MAK11, RAM2, SWD2, ATP7, CCE1, LAC1, CAP1,
PAP1, ECM9, YKR012C, PRY2, YPT52, YKR015C, ALY1, RQT4, BCH2, YKR032W, YKR040C, SHB17, NAP1, DYN1, RPS21A, BET3, YKR070W, YKR073C, NUP133, SRL3, SRP40, PTR2, ESL2, UBP11, BAS1,
SIR1, FLO10, GTT2, YLL059C, YLL056C, YLL053C, RNP1, FPS1, VPS13, ENT4, RIX7, GPI13, RRT7, TPO1, POM33, SPA2, KNS1, SOF1, PSR1, LMO1, NOC3, SSK1, LOT6, POM34, PSR2,
IZH3, RSC58, NFG1, TRX1, STU2, RPS0B, MLO50, IES3, OSW2, ERG3, MNL2, SHM2, REX2, FRS1, SPC3, PET309, RPL10, YLR076C, EMP46, GAL2, SMC4, GEP5, GIS3, KIN2, HRT3,
ICT1, TML25, YLR122C, ZRT2, ACE2, CKI1, TIS11, DPH6, ACF2, RMP1, YLR152C, RNH203, YLR156W, ASP3-3, SHH4, PUS5, SEC10, UPS2, DPH5, VTA1, TOS4, YLR184W, EMG1, SKG3, MDL1,
PEX13, NOP56, YKE2, HRD3, CRR1, FRE1, CPR6, RSA3, UTP13, IFH1, YLR225C, ADY4, ECM22, YLR230W, YLR232W, EST1, YEF3, SYM1, YLR255C, YLR257W, VPS63, YPT6, YLR282C, ECI1, NNT1,
YLR287C, GCD7, YLR294C, ACO1, IMH1, CDC25, MRPL15, BUD6, SFH1, TMA10, RPL26A, TAL1, ADE13, DCR2, YLR363W-A, SSQ1, ARC18, ROM2, ELO3, YLR374C, YLR379W, REH1, RPS29A, STE23, CCW14,
ATP10, CST9, AFG2, YLR400W, DUS3, RPL31B, CTR3, YLR415C, YLR416C, YLR428C, SEN1, LSM3, SEC39, GMC2, FPR4, SST2, YLR463C, YRF1-4, YML131W, COX14, MSC1, RSC9, ERG13, YML122C, DAT1,
CTK3, MDM1, TSL1, YML099W-A, YML094C-A, YML089C, AIM33, ALO1, TUB1, YML084W, BET5, WAR1, HMG1, FPR3, RPL6A, POB3, ITT1, ERV41, OGG1, HUG1, SML1, CYB2, YML053C, YMD8, AMD1,
TSA1, RPS18B, RPS17A, NSE5, APT1, YML018C, PSP2, TRM9, ERV25, YML009C-A, ERG6, YML003W, VRL1, TAF4, ANY1, CLU1, BUD22, STB4, FMS1, CSI1, PEX12, YMR027W, TAP42, RSF1, HOF1,
ARP9, MCM1, CSM3, AAC1, YMR057C, RNA14, MOT3, SDD2, CTF18, ISF1, VBA1, YTA12, CTF13, MTG1, MUB1, PGM2, FOL3, ASC1, SPC24, ASI1, NCW1, DLT1, ECM16, JLP2, RIM11,
RPL13B, TIF34, LDO45, NUP53, INP2, MME1, EAR1, YMR173W-A, PAI3, SIP18, MMT1, FPY1, CTL1, SGS1, CIK1, TOM40, INP1, PFK2, EFR3, CEF1, GAS3, GUA1, TRS130, UBP8, MRPL44,
PEP5, RNH1, RPL20A, COA6, MLO1, COX7, ROY1, TIF11, RRN9, RCE1, DSK2, PRM15, AEP2, YKU70, JNM1, YMR294W-A, GSR1, PRC1, YMR304C-A, SCW10, NIP1, UPA2, ELP6, PRE5, YMR315W,
YMR316C-B, YMR317W, FET4, YMR321C, AAD14, RPD3, PEX6, MDJ2, LEM3, KRE1, YNL319W, HXT14, PHA2, EMW1, RFA2, SKP2, MRPS18, MSB3, CUS2, YNL285W, MRPL10, ERG24, PRM1, YNL276C, BOR1,
GOR1, LYP1, PIK1, IST1, POL2, ORC5, ATX1, GIS2, NRD1, RPA49, CRS1, VPS75, YTP1, BNI4, ELA1, JJJ1, SQS1, SSU72, POP1, MGS1, PPN2, RAP1, RTT106, PSY2, YNL198C,
YNL195C, KAR1, YNL184C, NPR1, RHO5, TDA7, FMP41, SKO1, YNL165W, NSG2, YNL140C, NAM9, EAF7, TOM22, CPT1, TEP1, MRP35, TOM70, NCS2, YNL114C, RPC19, DBP2, CYB5, NOP15, YAF9,
YNL105W, YNL095C, PMS1, SWS2, MLF3, RPL9B, SUN4, GCD10, YNL058C, VAC7, MSG5, COX5A, YIP3, YNL040W, SIW14, FAP1, HDA1, ARK1, YNL019C, ASI3, DOM34, YNR001W-A, RPC34, ATG3, YNR014W,
SMM1, ACC1, TIM23, RCF2, ARE2, ATP23, YNR021W, MRPL50, YNR025C, EGO4, ZRG17, COQ2, AGA1, TRM112, ESF2, FRE4, YNR065C, MAN2, COS10, YOL166C, BDS1, PAU20, HXT11, HPF1, PEX11,
PSF3, CTR9, NOP8, PFK27, YOL134C, HRT1, GAS4, YOL131W, SMF1, RPL18A, RRI2, PTH4, SKM1, NDJ1, TPT1, PKH2, COQ3, TRM10, MPD2, PHM7, ATG34, IRA2, ATP19, MDM20, DSC2,
NUF2, RTG1, INP54, MET22, PRS5, MAM3, ARG1, GPM3, PSH1, GAL11, GSH2, DIS3, TAT2, CMK2, HTZ1, MDM12, COQ10, YSP3, TSR3, ROD1, YOR019W, HSP10, HST3, CIN5, DFG16,
EXO1, AKR2, PEP12, HIR2, CKB2, GLO4, WHI2, STD1, YOR050C, ETT1, VHS3, YOR055W, LPL1, SLD7, CKA2, CYT1, ALG8, VAM10, NRT1, YOR072W, UFE1, SKI7, BUD21, YVC1, ARF3,
RKI1, RPS7A, NUP1, KTR1, OST2, YOR105W, LEU9, INP53, YOR111W, CEX1, RPT5, GCY1, PFY1, UBP2, RGA1, YOR131C, EFT1, BAG7, IDH2, YOR139C, PNO1, MRPL23, PDR5, NFI1, SME1,
DDP1, SWT1, RPS28A, LCB4, GAC1, GSP2, MSB1, SPR1, ULS1, SLK19, BFR1, MRM1, YOR203W, NOC2, STE13, RCN2, HER1, YOR238W, ABP140, SSP2, PUS7, ENV9, CLP1, TUM1, TMA16,
SEC63, RPT4, FSF1, YOR277C, PLP2, YOR282W, SNF2, YOR302W, CPA1, ISW2, RRG7, SPS4, YOR314W-A, COT1, FAA1, YOR318C, LDB19, PRO2, YOR325W, PDR10, SCD5, YOR333C, MRS2, KRE5, YOR343C,
TYE7, YOR345C, REV1, PUT4, CIN1, TFB6, CIR2, PRE10, YOR365C, SCP1, RAD17, NDD1, AMF1, FDH1, FEX1, YRF1-7, PAU22, FEX2, YPL278C, PLC1, YPL264C, YPL261C, YAH1, GYP5, GAL4,
RBD2, YPL245W, HSP82, ALG5, CHP1, GRE1, FMP40, PCL8, CBP3, THI6, PUS1, TPK2, CSM4, RPL7B, YPL197C, OXR1, RSA1, NAB3, GUP2, MF(ALPHA)1, UIP4, YPL185W, RTT10, ATG29, YPL162C,
CDC60, AIM44, TGS1, PRM4, YPL150W, PPT2, NOP53, KES1, POC4, ODC1, COX11, RPL5, SPO19, TAF14, TBF1, HHO1, NAN1, KAP120, RNY1, TFB2, MEI5, MRP51, BEM3, YPL114W, YPL113C,
CAR1, GDE1, CQD1, ELP4, MGR2, GLR1, YPL088W, SEC16, GCR1, UBP16, YPL071C, YPL068C, TIM50, ALD6, KTR6, ARL3, SGF11, NOP4, SSN3, MRX11, YPL039W, YFS1, SRL4, PHO85, SUV3,
ERG10, SKS1, RMI1, MET12, ULP1, SWI1, MRPS16, TAF3, RET3, RQC2, NCR1, HAL1, ICL2, YME1, CCL1, YOP1, NTO1, HTS1, GLN1, VMA13, PUF2, TAH18, ATG11, MAK3, SEC8,
FCY1, YPR063C, ISA2, MED1, NOT5, MRL1, YPR084W, VPS69, YPR089W, ASR1, RDS3, SYT1, TMH18, SNT309, PRE2, FHL1, YTH1, MRD1, PIS1, RGC1, CLB5, YLH47, SCD6, RPS23B, SPN1,
MSS18, LOA1, YPR142C, RRP15, ASN1, YPR146C, SUE1, NCA2, KRE6, ORC4, TIF3, MRP2, MET16, NUT2, YPR170C, SEC23, ATG13, SKI3, RPC82, HPA2, YPR195C, ARR2, COX1, AI1, AI4,
AI5_ALPHA, ATP6, BI4, VAR1, Q0142, Q0255, Q0297, BDH1, CNE1, YAL056C-A, FLC2, OAF1, BOL3, YAL045C, YAL042C-A, ERV46, CDC19, RBG1, YAL034C-B, FUN19, PRP45, MYO4, SAW1, LTE1, FUN30,
LDS1, NTG1, SYN8, SWC3, MDM10, YAL004W, VPS8, NUP60, RFA1, SEN34, DFP2, SWH1, YAR070C, YBL112C, YBL111C, YBL108W, MIX23, SEA4, RTG3, SFT2, ECM21, ATP1, BNA4, TEL1, RPL23A,
HOI1, BOI1, CDC27, YBL081W, YBL077W, SSA3, YBL071C, AST1, SEF1, PRX1, SKT5, IAI11, YBL053W, RRT1, EDE1, COR1, ECM13, FUI1, POL12, STU1, HEK2, YBL029W, LSM2, RRN10, NCL1,
